Ortholog: agroclavine dehydrogenase
KEGG ortholog K21819
Symbol: EASG
EC: 1.5.1.46

## Reactions catalysed
* Agroclavine + NADP+ <=> 6,8-Dimethyl-6,7,8,9-tetradehydroergoline + NADPH + H+ (R10229)

## Pathways
* Indole alkaloid biosynthesis (map00901)
* Biosynthesis of secondary metabolites (map01110)

## Functional classification
* Enzymes > 1. Oxidoreductases > 1.5  Acting on the CH-NH group of donors > 1.5.1  With NAD+ or NADP+ as acceptor > 1.5.1.46  agroclavine dehydrogenase

## References
* Matuschek M et al. New insights into ergot alkaloid biosynthesis in Claviceps purpurea: an agroclavine synthase EasG catalyses, via a non-enzymatic adduct with reduced glutathione, the conversion of chanoclavine-I aldehyde to agroclavine. Org Biomol Chem 9:4328-35 (2011) PMID:21494745
